Sspo (MGI:MGI:2674311)
Organism: Mus musculus
Type: Gene Ontology causal activity model

Annotated activities:
- Sspo has no recorded biological process [GO_REF:0000015]
Other statements:
- Sspo (located in cytoplasm) [PMID 12909363]